Excited-blue-fluorescent-proteins (cpd37097) in ModelSEED biochemistry

formula C19H14Ca3N3OR4, charge 6; SMILES *Cc1c(NC(=O)Cc2ccc(*)cc2)ncc(-c2ccc(*)cc2)n1~[*](~[Ca+2])(~[Ca+2])~[Ca+2]

Synonyms: BFP*; an excited state BFP; an excited state blue fluorescent protein

MetaCyc Excited-blue-fluorescent-proteins

Formed in:
- O2 + 3 Ca2+ + Apoaequorins + Coelenterazines <=> CO2 + Excited-blue-fluorescent-proteins (rxn48151, EC 1.13.12.24)
- Aequorin-dioxetanone <=> CO2 + Excited-blue-fluorescent-proteins (rxn48493)
Consumed in:
- GFP + Excited-blue-fluorescent-proteins <=> BFP (rxn40735)
- Excited-blue-fluorescent-proteins <=> hn + BFP (rxn48193)